Inhibition of transforming growth factor B pathways caused by caffeine
Caffeine and its main targets of colorectal cancer. Wen-Qi Cui, et al. World J Gastrointest Oncol. 2020 Feb 15;12(2):149-172. PMC7031145, F6

Inhibition of transforming growth factor β pathways caused by caffeine. When transforming growth factor (TGF-β) acts on its type II receptor, the type I receptor can be recruited and phosphorylated. Then, mediated by the activated TGF-β type I receptor, SMAD2 and SMAD3 are phosphorylated and exert their functions by modulating downstream factors such as CCN-family protein 2 and transgelin or by binding to SMAD4. Caffeine may influence this pathway not only through inhibiting TGF-β at the beginning of the pathway but also by reducing the steady state concentration of total SMAD2 and decreasing phosphorylation of SMAD3. Furthermore, caffeine can directly inhibit transgelin, which plays an important part in invasion and survival. TGF-β: Transforming growth factor β; CCN2: CCN-family protein 2; TGFBR2: Transforming growth factor binding to the type II receptor; TGFBR1: Transforming growth factor binding to the type I receptor; MAPK: Mitogen-activated protein kinase.

Candidate Homo sapiens genes, from OCR of the figure and alias matching: TGFBR2, TGFBR1, SMAD2, SMAD4, SMAD3, CCN2
